Possible Homo sapiens genes, matched automatically to the figure's text: AGO2, SMAD3, TGFBR1, TGFBR2
Possible Mus musculus genes, matched automatically to the figure's text: Ago2, Smad3, Tgfbr1, Tgfbr2

Caption: miR-2337 direct binds to the MRE motif of TGF-β1 promoter and then alters its histone modification, to activate TGF-β1 transcription and induce TGF-β1 production, thereby inhibit GC apoptosis through activating the TGF-β signaling pathway.
Paper: miR-2337 induces TGF-β1 production in granulosa cells by acting as an endogenous small activating RNA. Lingfang Wang, et al. Cell Death Discov. 2021;7:253. PMC8449777, F7
Pathway figure: Schematic showing the mechanisms underlying miR-2337 induction of TGFB1 production in GCs
